Pathway figure: The effects of KYNA on murine BM-MSCs
Paper: Activation of the Ahr–IL-6 Axis by Kynurenic Acid Promotes Bone Marrow-Derived MSC Expansion. Chi Hung Nguyen, et al. Curr Issues Mol Biol. 2026 Jan;48(1). PMC12839728, F5
Text mining of the figure suggests these Homo sapiens genes: THY1, PTPRC, CASP3, CYP1A1, AHR, CYP1B1, IL6

Caption: Schematic illustration of the effects of KYNA on murine BM-MSCs. KYNA, an endogenous metabolite of the tryptophan–IDO pathway, binds and activates Ahr. This activation upregulates the downstream target genes Cyp1a1, Cyp1b1 and Il-6. The combined transcriptional changes enhance BM-MSC proliferation by ~1.2-fold relative to that of untreated controls while maintaining the MSC phenotype (Sca-1+/CD90+/CD45−) and preserving multipotency toward adipogenic, osteogenic, and chondrogenic lineages
